Imam2013 - Metabolic network in Rhodobacter sphaeroides (iRsp1140) (BioModels MODEL1304240000): Cysteine and methionine metabolism
Organism: Cereibacter sphaeroides
21 reactions and 19 genes.

1. S-adenosyl-L-homocysteine hydrolase
   S-Adenosyl-L-homocysteine + H2O ⇌ Adenosine + L-Homocysteine  (cytosol)
   Genes: RSP_1514

2. methionine synthase I
   5-Methyltetrahydrofolate + L-Homocysteine ⇌ Tetrahydrofolate + L-Methionine + H  (cytosol)
   Genes: RSP_2124 or RSP_3346 or RSP_3347 or RSP_2768

3. S-adenosylmethionine synthetase
   ATP + L-Methionine + H2O → Orthophosphate + Diphosphate + S-Adenosyl-L-methionine + H  (cytosol)
   Genes: RSP_3595

4. O-succinylhomoserine sulfhydrylase
   L-Methionine + H2O → Methanethiol + 2-Oxobutanoate + NH3  (cytosol)
   Genes: RSP_1851

5. methionine racemase
   L-Methionine ⇌ D-Methionine  (cytosol)
   Genes: ?

6. cystathionine gamma-synthase
   O-Succinyl-L-homoserine + Hydrogensulfide ⇌ L-Homocysteine + Succinate + H  (cytosol)
   Genes: RSP_2917 or RSP_1851

7. cystathionine gamma-synthase
   O-Succinyl-L-homoserine + L-Cysteine ⇌ L-Cystathionine + Succinate + H  (cytosol)
   Genes: RSP_2917

8. cystathionine gamma-synthase
   L-Cystathionine + H2O → 2-Oxobutanoate + L-Cysteine + NH3  (cytosol)
   Genes: RSP_2917

9. cystathionine gamma-synthase
   O-Acetyl-L-homoserine + L-Cysteine → L-Cystathionine + Acetate + H  (cytosol)
   Genes: RSP_2917

10. cystathionine gamma-synthase
   O-Acetyl-L-homoserine + Selenocysteine ⇌ Selenocystathionine + Acetate + H  (cytosol)
   Genes: RSP_2917

11. L-Cysteine hydrogen-sulfide-lyase (deaminating; pyruvate-forming)
   L-Cysteine + H2O → Hydrogensulfide + Pyruvate + NH3  (cytosol)
   Genes: RSP_0871

12. thiosulfate sulfurtransferase, rhodanese-like
   Mercaptopyruvate + Sulfite ⇌ Thiosulfate + Pyruvate  (cytosol)
   Genes: RSP_0885 or RSP_2738

13. O-acetylhomoserine sulfhydrylase
   O-Acetyl-L-serine + Thiosulfate + Thioredoxin → L-Cysteine + Sulfite + Thioredoxindisulfide + Acetate + H  (cytosol)
   Genes: RSP_4161 or RSP_2431

14. Cysteine racemase
   L-Cysteine ⇌ D-Cysteine  (cytosol)
   Genes: ?

15. cysteine synthase
   O-Acetyl-L-serine + Hydrogensulfide → L-Cysteine + Acetate + H  (cytosol)
   Genes: RSP_1109 or RSP_2147

16. O-acetylhomoserine sulfhydrylase
   O-Acetyl-L-homoserine + Hydrogensulfide → L-Homocysteine + Acetate + H  (cytosol)
   Genes: RSP_4161 or RSP_2431 or RSP_2917

17. RXN1294
   Betaine + L-Homocysteine → N,N-Dimethylglycine + L-Methionine  (cytosol)
   Genes: ?

18. serine O-acetyltransferase
   L-Serine + Acetyl-CoA → O-Acetyl-L-serine + CoA  (cytosol)
   Genes: RSP_2481 or RSP_3060

19. homoserine O-succinyltransferase
   Succinyl-CoA + L-Homoserine → CoA + O-Succinyl-L-homoserine  (cytosol)
   Genes: RSP_0010

20. cystathionine gamma-synthase
   O-Succinyl-L-homoserine + H2O → 2-Oxobutanoate + Succinate + NH3 + H  (cytosol)
   Genes: RSP_2917

21. RXN1403
   Acetyl-CoA + L-Homoserine ⇌ CoA + O-Acetyl-L-homoserine  (cytosol)
   Genes: ?

Genes: RSP_3595, RSP_1514, RSP_2481, RSP_3060, RSP_1109, RSP_2147, RSP_2124, RSP_3346, RSP_3347, RSP_2768, RSP_0010, RSP_2917, RSP_1851, RSP_4161, RSP_2431, RSP_0885, RSP_2738, ?, RSP_0871